HNRPDL: innate immunity interactions
Curated in InnateDB. Organism: Homo sapiens.

- RNF2 (RING1B) physically associates with HNRPDL (HNRNPDL) (physical association). anti bait coimmunoprecipitation, epithelial cell, prostate gland, PMID 24457600